Caption: Pathway of chlorophyll synthesis. Dashed arrows represent multiple steps. Conversions blocked in mutants are indicated.
Paper: Chlorophyll precursors are signals of chloroplast origin involved in light induction of nuclear heat-shock genes. Janette Kropat, et al. Proc Natl Acad Sci U S A. 1997 Dec 9;94(25):14168-14172. PMC28451, F1
Pathway figure: Pathway of chlorophyll synthesis
